long-chain-fatty-acid--CoA ligase
Rhea reaction RHEA:15421

Enzyme classification: EC 6.2.1.3, long-chain-fatty-acid--CoA ligase
Equation: a long-chain fatty acid + ATP + CoA = a long-chain fatty acyl-CoA + AMP + diphosphate
Left side:
- a long-chain fatty acid [long-chain fatty acid anion]: CHEBI:57560; formula CO2R, charge -1; SMILES *C(=O)[O-]
- ATP [ATP(4−)]: CHEBI:30616; formula C10H12N5O13P3, charge -4; SMILES Nc1ncnc2c1ncn2[C@@H]1O[C@H](COP(=O)([O-])OP(=O)([O-])OP(=O)([O-])[O-])[C@@H](O)[C@H]1O
- CoA [coenzyme A(4−)]: CHEBI:57287; formula C21H32N7O16P3S, charge -4; SMILES CC(C)(COP(=O)([O-])OP(=O)([O-])OC[C@H]1O[C@@H](n2cnc3c(N)ncnc32)[C@H](O)[C@@H]1OP(=O)([O-])[O-])[C@@H](O)C(=O)NCCC(=O)NCCS
Right side:
- a long-chain fatty acyl-CoA [long-chain fatty acyl-CoA(4−)]: CHEBI:83139; formula C22H31N7O17P3SR, charge -4; SMILES *C(=O)SCCNC(=O)CCNC(=O)[C@H](O)C(C)(C)COP(=O)([O-])OP(=O)([O-])OC[C@H]1O[C@@H](n2cnc3c(N)ncnc32)[C@H](O)[C@@H]1OP(=O)([O-])[O-]
- AMP [adenosine 5'-monophosphate(2−)]: CHEBI:456215; formula C10H12N5O7P, charge -2; SMILES Nc1ncnc2c1ncn2[C@@H]1O[C@H](COP(=O)([O-])[O-])[C@@H](O)[C@H]1O
- diphosphate [diphosphate(3−)]: CHEBI:33019; formula HO7P2, charge -3; SMILES O=P([O-])([O-])OP(=O)([O-])O
Reaction SMILES (left to right): *C(=O)[O-].NC1=NC=NC2=C1N=CN2[C@@H]1O[C@H](COP(=O)([O-])OP(=O)([O-])OP(=O)([O-])[O-])[C@@H](O)[C@H]1O.CC(C)(COP(=O)([O-])OP(=O)([O-])OC[C@H]1O[C@@H](N2C=NC3=C2N=CN=C3N)[C@H](O)[C@@H]1OP(=O)([O-])[O-])[C@@H](O)C(=O)NCCC(=O)NCCS>>*C(=O)SCCNC(=O)CCNC(=O)[C@H](O)C(C)(C)COP(=O)([O-])OP(=O)([O-])OC[C@H]1O[C@@H](N2C=NC3=C2N=CN=C3N)[C@H](O)[C@@H]1OP(=O)([O-])[O-].NC1=NC=NC2=C1N=CN2[C@@H]1O[C@H](COP(=O)([O-])[O-])[C@@H](O)[C@H]1O.O=P([O-])([O-])OP(=O)([O-])O
Status: approved, chemically balanced.
Gene Ontology function: GO:0004467 long-chain fatty acid-CoA ligase activity
Cross-references: Reactome R-HSA-434382.4; MetaCyc RXN-7904; KEGG R00390
Specific form of: a fatty acid + ATP + CoA = a fatty acyl-CoA + AMP + diphosphate (RHEA:38883)
General form of 44 reaction(s):
- (5Z,8Z,11Z,14Z)-eicosatetraenoate + ATP + CoA = (5Z,8Z,11Z,14Z)-eicosatetraenoyl-CoA + AMP + diphosphate (RHEA:19713)
- hexadecanoate + ATP + CoA = hexadecanoyl-CoA + AMP + diphosphate (RHEA:30751)
- (9Z)-octadecenoate + ATP + CoA = (9Z)-octadecenoyl-CoA + AMP + diphosphate (RHEA:33607)
- octadecanoate + ATP + CoA = octadecanoyl-CoA + AMP + diphosphate (RHEA:33615)
- tetradecanoate + ATP + CoA = tetradecanoyl-CoA + AMP + diphosphate (RHEA:33619)
- docosanoate + ATP + CoA = docosanoyl-CoA + AMP + diphosphate (RHEA:33635)
- (9Z)-tetradecenoate + ATP + CoA = (9Z)-tetradecenoyl-CoA + AMP + diphosphate (RHEA:33643)
- (9Z)-hexadecenoate + ATP + CoA = (9Z)-hexadecenoyl-CoA + AMP + diphosphate (RHEA:33647)
- (9Z,12Z)-octadecadienoate + ATP + CoA = (9Z,12Z)-octadecadienoyl-CoA + AMP + diphosphate (RHEA:33651)
- (E)-hexadec-2-enoate + ATP + CoA = (2E)-hexadecenoyl-CoA + AMP + diphosphate (RHEA:36139)
- pentadecanoate + ATP + CoA = pentadecanoyl-CoA + AMP + diphosphate (RHEA:44076)
- heptadecanoate + ATP + CoA = heptadecanoyl-CoA + AMP + diphosphate (RHEA:44084)
- nonadecanoate + ATP + CoA = nonadecanoyl-CoA + AMP + diphosphate (RHEA:44092)
- 2-methylhexadecanoate + ATP + CoA = 2-methylhexadecanoyl-CoA + AMP + diphosphate (RHEA:44192)
- 12-methyloctadecanoate + ATP + CoA = 12-methyloctadecanoyl-CoA + AMP + diphosphate (RHEA:44200)
- 2-hydroxyhexadecanoate + ATP + CoA = 2-hydroxyhexadecanoyl-CoA + AMP + diphosphate (RHEA:44204)
- 12-methyltridecanoate + ATP + CoA = 12-methyltridecanoyl-CoA + AMP + diphosphate (RHEA:44208)
- 3-hydroxytetradecanoate + ATP + CoA = 3-hydroxytetradecanoyl-CoA + AMP + diphosphate (RHEA:44212)
- 12-hydroxyoctadecanoate + ATP + CoA = 12-hydroxyoctadecanoyl-CoA + AMP + diphosphate (RHEA:44216)
- 15-hydroxypentadecanoate + ATP + CoA = 15-hydroxypentadecanoyl-CoA + AMP + diphosphate (RHEA:44220)
- 16-hydroxyhexadecanoate + ATP + CoA = 16-hydroxyhexadecanoyl-CoA + AMP + diphosphate (RHEA:44224)
- (4Z,7Z,10Z,13Z,16Z,19Z)-docosahexaenoate + ATP + CoA = (4Z,7Z,10Z,13Z,16Z,19Z)-docosahexaenoyl-CoA + AMP + diphosphate (RHEA:44932)
- (9Z,12Z,15Z)-octadecatrienoate + ATP + CoA = (9Z,12Z,15Z)-octadecatrienoyl-CoA + AMP + diphosphate (RHEA:44936)
- eicosanoate + ATP + CoA = eicosanoyl-CoA + AMP + diphosphate (RHEA:46208)
- 2,6,10,14-tetramethylpentadecanoate + ATP + CoA = pristanoyl-CoA + AMP + diphosphate (RHEA:47264)
- 8,9-epoxy-(5Z,11Z,14Z)-eicosatrienoate + ATP + CoA = 8,9-epoxy-(5Z,11Z,14Z)-eicosatrienoyl-CoA + AMP + diphosphate (RHEA:52008)
- 11,12-epoxy-(5Z,8Z,14Z)-eicosatrienoate + ATP + CoA = 11,12-epoxy-(5Z,8Z,14Z)-eicosatrienoyl-CoA + AMP + diphosphate (RHEA:52012)
- 14,15-epoxy-(5Z,8Z,11Z)-eicosatrienoate + ATP + CoA = 14,15-epoxy-(5Z,8Z,11Z)-eicosatrienoyl-CoA + AMP + diphosphate (RHEA:52016)
- 5,6-epoxy-(8Z,11Z,14Z)-eicosatrienoate + ATP + CoA = 5,6-epoxy-(8Z,11Z,14Z)-eicosatrienoyl-CoA + AMP + diphosphate (RHEA:52088)
- 5-hydroxy-(6E,8Z,11Z,14Z)-eicosatetraenoate + ATP + CoA = 5-hydroxy-(6E,8Z,11Z,14Z)-eicosatetraenoyl-CoA + AMP + diphosphate (RHEA:52108)
- 12-hydroxy-(5Z,8Z,10E,14Z)-eicosatetraenoate + ATP + CoA = 12-hydroxy-(5Z,8Z,10E,14Z)-eicosatetraenoyl-CoA + AMP + diphosphate (RHEA:52112)
- 15-hydroxy-(5Z,8Z,11Z,13E)-eicosatetraenoate + ATP + CoA = 15-hydroxy-(5Z,8Z,11Z,13E)-eicosatetraenoyl-CoA + AMP + diphosphate (RHEA:52116)
- (5Z,8Z,11Z,14Z,17Z)-eicosapentaenoate + ATP + CoA = (5Z,8Z,11Z,14Z,17Z)-eicosapentaenoyl-CoA + AMP + diphosphate (RHEA:67848)
- (11Z)-octadecenoate + ATP + CoA = (11Z)-octadecenoyl-CoA + AMP + diphosphate (RHEA:83019)
- (11Z)-eicosenoate + ATP + CoA = (11Z)-eicosenoyl-CoA + AMP + diphosphate (RHEA:83035)
- (6Z)-hexadecenoate + ATP + CoA = (6Z)-hexadecenoyl-CoA + AMP + diphosphate (RHEA:83199)
- (6Z)-octadecenoate + ATP + CoA = (6Z)-octadecenoyl-CoA + AMP + diphosphate (RHEA:83203)
- (9Z)-eicosenoate + ATP + CoA = (9Z)-eicosenoyl-CoA + AMP + diphosphate (RHEA:83347)
- (7Z,10Z,13Z,16Z)-docosatetraenoate + ATP + CoA = (7Z,10Z,13Z,16Z)-docosatetraenoyl-CoA + AMP + diphosphate (RHEA:85307)
- (6Z,9Z,12Z)-octadecatrienoate + ATP + CoA = (6Z,9Z,12Z)-octadecatrienoyl-CoA + AMP + diphosphate (RHEA:87335)
- (4Z,7Z,10Z,13Z,16Z)-docosapentaenoate + ATP + CoA = (4Z,7Z,10Z,13Z,16Z)-docosapentaenoyl-CoA + AMP + diphosphate (RHEA:87339)
- (7Z,10Z,13Z,16Z,19Z)-docosapentaenoate + ATP + CoA = (7Z,10Z,13Z,16Z,19Z)-docosapentaenoyl-CoA + AMP + diphosphate (RHEA:87343)
- (8Z,11Z,14Z)-eicosatrienoate + ATP + CoA = (8Z,11Z,14Z)-eicosatrienoyl-CoA + AMP + diphosphate (RHEA:87347)
- (6Z,9Z,12Z,15Z)-octadecatetraenoate + ATP + CoA = (6Z,9Z,12Z,15Z)-octadecatetraenoyl-CoA + AMP + diphosphate (RHEA:87407)

Enzymes curated in Swiss-Prot (90 proteins, 28 organisms):
- Arabidopsis thaliana (Mouse-ear cress): LACS1, Long chain acyl-CoA synthetase 1 (O22898; experimental; PMID:12177484); LACS7, Long chain acyl-CoA synthetase 7, peroxisomal (Q8LKS5; physiological direction left-to-right; experimental; PMID:12177484, PMID:12366803); LACS6, Long chain acyl-CoA synthetase 6, peroxisomal (Q8LPS1; physiological direction left-to-right; experimental; PMID:12177484, PMID:12366803); LACS3, Long chain acyl-CoA synthetase 3 (Q9C7W4; experimental; PMID:12177484); LACS9, Long chain acyl-CoA synthetase 9, chloroplastic (Q9CAP8; experimental; PMID:12177484); LACS8, Long chain acyl-CoA synthetase 8 (Q9SJD4; experimental; PMID:12177484); LACS5, Long chain acyl-CoA synthetase 5 (Q9T009; experimental; PMID:12177484); LACS4, Long chain acyl-CoA synthetase 4 (Q9T0A0; experimental; PMID:12177484); LACS2, Long chain acyl-CoA synthetase 2 (Q9XIA9; experimental; PMID:12177484)
- Escherichia coli (strain K12): fadD, Long-chain-fatty-acid--CoA ligase (P69451; physiological direction left-to-right; experimental; PMID:15213221)
- Homo sapiens (Human): SLC27A2, Long-chain fatty acid transport protein 2 (O14975; physiological direction left-to-right; experimental; PMID:10198260, PMID:10749848, PMID:11980911, PMID:22022213, PMID:20530735); ACSL4, Long-chain-fatty-acid--CoA ligase 4 (O60488; physiological direction left-to-right; experimental; PMID:21242590, PMID:22633490, PMID:24269233); ACSL3, Fatty acid CoA ligase Acsl3 (O95573; physiological direction left-to-right; experimental; PMID:22633490); ACSL1, Long-chain-fatty-acid--CoA ligase 1 (P33121; physiological direction left-to-right; experimental; PMID:22633490, PMID:24269233); ACSBG2, Long-chain-fatty-acid--CoA ligase ACSBG2 (Q5FVE4; physiological direction left-to-right; experimental; PMID:16371355, PMID:16762313); SLC27A3, Long-chain fatty acid transport protein 3 (Q5K4L6; physiological direction left-to-right; experimental; PMID:23936004); SLC27A4, Long-chain fatty acid transport protein 4 (Q6P1M0; physiological direction left-to-right; experimental; PMID:22022213, PMID:24269233); SLC27A1, Long-chain fatty acid transport protein 1 (Q6PCB7; physiological direction left-to-right; by similarity); ACSBG1, Long-chain-fatty-acid--CoA ligase ACSBG1 (Q96GR2; physiological direction left-to-right; experimental; PMID:10954726, PMID:12975357, PMID:24269233); ACSL6, Long-chain-fatty-acid--CoA ligase 6 (Q9UKU0; physiological direction left-to-right; experimental; PMID:10548543, PMID:22633490, PMID:24269233, PMID:34602568); ACSL5, Long-chain-fatty-acid--CoA ligase 5 (Q9ULC5; physiological direction left-to-right; experimental; PMID:15285911, PMID:17681178, PMID:22633490, PMID:24269233, PMID:33191500); SLC27A6, Long-chain fatty acid transport protein 6 (Q9Y2P4; physiological direction left-to-right; by similarity); SLC27A5, Long-chain fatty acid transport protein 5 (Q9Y2P5; physiological direction left-to-right; experimental; PMID:10479480)
- Mus musculus (Mouse): Slc27a6, Long-chain fatty acid transport protein 6 (E9Q9W4; physiological direction left-to-right; experimental; PMID:15699031); Slc27a2, Long-chain fatty acid transport protein 2 (O35488; physiological direction left-to-right; experimental; PMID:15699031, PMID:20530735); Slc27a3, Long-chain fatty acid transport protein 3 (O88561; physiological direction left-to-right; experimental; PMID:15699031); Acsl1, Long-chain-fatty-acid--CoA ligase 1 (P41216; physiological direction left-to-right; experimental; PMID:33485846, PMID:21245374); Acsbg2, Long-chain-fatty-acid--CoA ligase ACSBG2 (Q2XU92; physiological direction left-to-right; by similarity); Slc27a5, Long-chain fatty acid transport protein 5 (Q4LDG0; physiological direction left-to-right; by similarity); Slc27a1, Long-chain fatty acid transport protein 1 (Q60714; experimental; PMID:15699031); Acsl5, Long-chain-fatty-acid--CoA ligase 5 (Q8JZR0; physiological direction left-to-right; by similarity); Slc27a4, Long-chain fatty acid transport protein 4 (Q91VE0; physiological direction left-to-right; experimental; PMID:15699031); Acsl6, Long-chain-fatty-acid--CoA ligase 6 (Q91WC3; physiological direction left-to-right; by similarity); Acsbg1, Long-chain-fatty-acid--CoA ligase ACSBG1 (Q99PU5; physiological direction left-to-right; experimental; PMID:11112418, PMID:14516277); Acsl3, Fatty acid CoA ligase Acsl3 (Q9CZW4; physiological direction left-to-right; by similarity); Acsl4, Long-chain-fatty-acid--CoA ligase 4 (Q9QUJ7; physiological direction left-to-right; by similarity)
- Mycobacterium tuberculosis (strain ATCC 25618 / H37Rv): fadD6, Medium/long-chain-fatty-acid--CoA ligase FadD6 (O05307; physiological direction left-to-right; experimental; PMID:15984864, PMID:19182784, PMID:25490545); fadD8, Medium/long-chain-fatty-acid--CoA ligase FadD8 (O06417; physiological direction left-to-right; experimental; PMID:19182784); fadD15, Long-chain-fatty-acid--CoA ligase FadD15 (O53521; physiological direction left-to-right; experimental; PMID:15042094, PMID:19182784); fadD17, Medium/long-chain-fatty-acid--CoA ligase FadD17 (O53551; physiological direction left-to-right; experimental; PMID:15042094, PMID:19182784); fadD13, Long-chain-fatty-acid--CoA ligase FadD13 (P9WQ37; experimental; PMID:19182784, PMID:20027301); fadD19, Medium/long-chain-fatty-acid--CoA/3-oxocholest-4-en-26-oate--CoA ligase (P9WQ51; physiological direction left-to-right; experimental; PMID:15984864, PMID:19182784)
- Rattus norvegicus (Rat): Acsbg2, Long-chain-fatty-acid--CoA ligase ACSBG2 (A1L1K7; physiological direction left-to-right; by similarity); Acsl4, Long-chain-fatty-acid--CoA ligase 4 (O35547; physiological direction left-to-right; experimental; PMID:23766516, PMID:28209804, PMID:9096315); Acsl5, Long-chain-fatty-acid--CoA ligase 5 (O88813; physiological direction left-to-right; experimental; PMID:28209804, PMID:9722683); Acsl1, Long-chain-fatty-acid--CoA ligase 1 (P18163; physiological direction left-to-right; experimental; PMID:28209804); Acsl6, Long-chain-fatty-acid--CoA ligase 6 (P33124; physiological direction left-to-right; experimental; PMID:15683247, PMID:28209804, PMID:8973631); Slc27a2, Long-chain fatty acid transport protein 2 (P97524; physiological direction left-to-right; experimental; PMID:8939997); Slc27a1, Long-chain fatty acid transport protein 1 (P97849; physiological direction left-to-right; by similarity); Acsl3, Fatty acid CoA ligase Acsl3 (Q63151; physiological direction left-to-right; experimental; PMID:15683247, PMID:19737935, PMID:28209804, PMID:8663269, PMID:9276691); Acsbg1, Long-chain-fatty-acid--CoA ligase ACSBG1 (Q924N5; experimental; PMID:11381125); Slc27a5, Long-chain fatty acid transport protein 5 (Q9ES38; physiological direction left-to-right; by similarity)
- Saccharomyces cerevisiae (strain ATCC 204508 / S288c) (Baker's yeast): FAA1, Long-chain-fatty-acid--CoA ligase 1 (P30624; experimental; PMID:8206942); FAA3, Long-chain-fatty-acid--CoA ligase 3 (P39002; experimental; PMID:8206942); FAA2, Long-chain-fatty-acid--CoA ligase 2 (P39518; experimental; PMID:8206942); FAA4, Long-chain-fatty-acid--CoA ligase 4 (P47912; experimental; PMID:11477098)
- Thermus thermophilus (strain ATCC 27634 / DSM 579 / HB8): TTHA0604, Long-chain-fatty-acid--CoA ligase (Q5SKN9; physiological direction left-to-right; experimental; PMID:15145952)
- Bacillus subtilis (strain 168): lcfB, Long-chain-fatty-acid--CoA ligase (O07610); lcfA, Long-chain-fatty-acid--CoA ligase (P94547)
- Bos taurus (Bovine): ACSBG1, Long-chain-fatty-acid--CoA ligase ACSBG1 (Q2KHW5; physiological direction left-to-right; by similarity); SLC27A1, Long-chain fatty acid transport protein 1 (Q3ZKN0; physiological direction left-to-right; by similarity)
- Cavia porcellus (Guinea pig): ACSL1, Long-chain-fatty-acid--CoA ligase 1 (Q9JID6; physiological direction left-to-right; by similarity)
- Dictyostelium discoideum (Social amoeba): fcsB, Fatty acyl-CoA synthetase B (Q1ZXQ4); fcsA, Fatty acyl-CoA synthetase A (Q55DR6)
- Drosophila melanogaster (Fruit fly): bgm, Very long-chain-fatty-acid--CoA ligase bubblegum (Q9V3S9; curator inference; PMID:10373116, PMID:26893370); hll, Long-chain-fatty-acid--CoA ligase heimdall (Q9V3U0; curator inference; PMID:26893370)
- Escherichia coli O157:H7: fadD, Long-chain-fatty-acid--CoA ligase (Q8XDR6; by similarity)
- Escherichia coli O6:H1 (strain CFT073 / ATCC 700928 / UPEC): fadD, Long-chain-fatty-acid--CoA ligase (P69452; by similarity)
- Gallus gallus (Chicken): ACSBG2, Long-chain-fatty-acid--CoA ligase ACSBG2 (Q5ZKR7; physiological direction left-to-right; by similarity)
- Haemophilus influenzae (strain ATCC 51907 / DSM 11121 / KW20 / Rd): HI_0002, Putative long-chain-fatty-acid--CoA ligase (P44446); fadD, Long-chain-fatty-acid--CoA ligase (P46450; by similarity)
- Macaca fascicularis (Crab-eating macaque) (Cynomolgus monkey): SLC27A4, Long-chain fatty acid transport protein 4 (Q4R3Y4; physiological direction left-to-right; by similarity); ACSBG1, Long-chain-fatty-acid--CoA ligase ACSBG1 (Q4R4P9; physiological direction left-to-right; by similarity)
- Mycobacterium bovis (strain ATCC BAA-935 / AF2122/97): fadD19, Medium/long-chain-fatty-acid--CoA/3-oxocholest-4-en-26-oate--CoA ligase (Q7TWB7; by similarity); fadD17, Medium/long-chain-fatty-acid--CoA ligase FadD17 (Q7TWC5; physiological direction left-to-right; by similarity); fadD15, Long-chain-fatty-acid--CoA ligase FadD15 (Q7TYX8; physiological direction left-to-right; by similarity)
- Mycobacterium marinum (strain ATCC BAA-535 / M): fadD15, Long-chain-fatty-acid--CoA ligase FadD15 (B2HGV4; physiological direction left-to-right; by similarity); fadD17, Medium/long-chain-fatty-acid--CoA ligase FadD17 (B2HHZ8; physiological direction left-to-right; by similarity); fadD19, Medium/long-chain-fatty-acid--CoA/3-oxocholest-4-en-26-oate--CoA ligase (B2HI05; by similarity)
- Mycobacterium tuberculosis (strain CDC 1551 / Oshkosh): fadD13, Long-chain-fatty-acid--CoA ligase FadD13 (P9WQ36; by similarity); fadD19, Medium/long-chain-fatty-acid--CoA/3-oxocholest-4-en-26-oate--CoA ligase (P9WQ50; by similarity)
- Mycolicibacterium smegmatis (strain ATCC 700084 / mc(2)155) (Mycobacterium smegmatis): fadD19, Medium/long-chain-fatty-acid--CoA/3-oxocholest-4-en-26-oate--CoA ligase (A0R4Q2; physiological direction left-to-right; by similarity)
- Pongo abelii (Sumatran orangutan) (Pongo pygmaeus abelii): ACSL3, Fatty acid CoA ligase Acsl3 (Q5R668; physiological direction left-to-right; by similarity); SLC27A4, Long-chain fatty acid transport protein 4 (Q5RDY4; physiological direction left-to-right; by similarity)
- Salmonella typhi: fadD, Long-chain-fatty-acid--CoA ligase (P63522; by similarity)
- Salmonella typhimurium (strain LT2 / SGSC1412 / ATCC 700720): fadD, Long-chain-fatty-acid--CoA ligase (P63521; by similarity)
- Schizosaccharomyces pombe (strain 972 / ATCC 24843) (Fission yeast): lcf1, Long-chain-fatty-acid--CoA ligase 1 (O60135); lcf2, Long-chain-fatty-acid--CoA ligase 2 (Q9P7D7)
- Xenopus laevis (African clawed frog): acsbg2, Long-chain-fatty-acid--CoA ligase ACSBG2 (Q7ZYC4; physiological direction left-to-right; by similarity)
- Yersinia pestis: fadD, Long-chain-fatty-acid--CoA ligase (Q8ZES9; by similarity)

Literature: PMID:3161545, PMID:2528345, PMID:467438, PMID:108099
